Transfer in an organism that the file does not name
Subsystem of OptFlux repository model iJK849, a genome-scale metabolic model of an organism that the file does not name. It holds 1 reaction.

reaction | equation | compartment | EC | gene rule | PMID
ribulose-5-phosphate transport | ru5p [cytosol] + Phosphate [compartment p] <=> ru5p [compartment p] + Phosphate [cytosol] | several | - | - | -